Chorismate biosynthesis in Gemmatimonas aurantiaca (strain DSM 14586 / JCM 11422 / NBRC 100505 / T-27)

Class: Metabolic intermediate biosynthesis

Sub-pathway: chorismate from D-erythrose 4-phosphate and phosphoenolpyruvate
Step 3 of 7: 3-dehydroquinate dehydratase, gene aroQ (GAU_1927), UniProt C1A4E4, EC 4.2.1.10
  3-dehydroquinate = 3-dehydroshikimate + H2O [RHEA:21096]
  Evidence for the pathway: by sequence model
